Roxithromycin Action Pathway (SMP0000251, PW000349)

Organism: Homo sapiens
Category: Metabolite Pathway / Drug Action

Summary:
A member of the semi-synthetic macrolide class of antibiotics, roxithromycin is employed in infections of the respiratory tract, urinary, and soft tissue infections. Its macrocyclic lactone ring and deoxy sugars, defining features of macrolide antibiotics, mediates its mechanism of action as it inhibits peptide translocation by binding to the 50S subunit of the bacterial ribosome. Protein synthesis is thus inhibited by ribosomal binding. It has been demonstrated to have a longer half-life compared to other macrolide antibiotics such as erythromycin and is effective against certain Gram-negative bacteria.

Proteins:
Bacterial Ribosome (rplS, P0A7K6)

Metabolites:
Adenosine monophosphate; Adenosine triphosphate; Pyrophosphate; Roxithromycin

Reactions:
1. Adenosine triphosphate => Adenosine monophosphate + Pyrophosphate

Regulation:
Inhibition (-): Roxithromycin inhibits Bacterial Ribosome; Bacterial Ribosome (rplS) [Cytoplasm]; Roxithromycin [Cytoplasm]

Linked pathways:
Roxithromycin inhibits Bacterial Ribosome

References:
PMID 9547944, PMID 2884302, PMID 3323166, PMID 29126136